Ube2l3 (MGI:MGI:109240)
GO-CAM causal activity model. Organism: Mus musculus.

Annotated activities:
- Ube2l3 acts causally upstream of or within ubiquitin-dependent protein catabolic process (occurs in nucleus) [mutant phenotype: PMID 23499007]
- Ube2l3 acts causally upstream of or within ubiquitin-dependent protein catabolic process (occurs in cytoplasm) [mutant phenotype: PMID 23499007]
- Ube2l3 has ubiquitin conjugating enzyme activity [sequence orthology: GO_REF:0000008]
- Ube2l3 has ubiquitin conjugating enzyme activity; input Ube3a [direct assay: PMID 23499007]